Equation: guanidinoacetate + S-adenosyl-L-methionine = creatine + S-adenosyl-L-homocysteine + H(+)
Left side:
- guanidinoacetate [guanidinoacetic acid zwitterion]: CHEBI:57742; formula C3H7N3O2, charge 0; SMILES NC(=[NH2+])NCC(=O)[O-]
- S-adenosyl-L-methionine [S-adenosyl-L-methionine zwitterion]: CHEBI:59789; formula C15H23N6O5S, charge 1; SMILES C[S+](CC[C@H]([NH3+])C(=O)[O-])C[C@H]1O[C@@H](n2cnc3c(N)ncnc32)[C@H](O)[C@@H]1O
Right side:
- creatine [creatine zwitterion]: CHEBI:57947; formula C4H9N3O2, charge 0; SMILES CN(CC(=O)[O-])C(N)=[NH2+]
- S-adenosyl-L-homocysteine [S-adenosyl-L-homocysteine zwitterion]: CHEBI:57856; formula C14H20N6O5S, charge 0; SMILES Nc1ncnc2c1ncn2[C@@H]1O[C@H](CSCC[C@H]([NH3+])C(=O)[O-])[C@@H](O)[C@H]1O
- H(+) [hydron]: CHEBI:15378; formula H, charge 1; SMILES [H+]
Reaction SMILES (left to right): NC(=[NH2+])NCC(=O)[O-].C[S+](CC[C@H]([NH3+])C(=O)[O-])C[C@H]1O[C@@H](N2C=NC3=C2N=CN=C3N)[C@H](O)[C@@H]1O>>CN(CC(=O)[O-])C(N)=[NH2+].NC1=NC=NC2=C1N=CN2[C@@H]1O[C@H](CSCC[C@H]([NH3+])C(=O)[O-])[C@@H](O)[C@H]1O.[H+]
Status: approved, chemically balanced.

Enzymes curated in Swiss-Prot (8 proteins, 7 organisms):
- Bos taurus (Bovine): GAMT (Q2TBQ3; by sequence model)
- Danio rerio (Zebrafish) (Brachydanio rerio): gamt (Q71N41; by sequence model)
- Homo sapiens (Human): GAMT (Q14353; by sequence model)
- Mus musculus (Mouse): Gamt (O35969; by sequence model)
- Rattus norvegicus (Rat): Gamt (P10868; by sequence model)
- Xenopus laevis (African clawed frog): gamt-b (Q5HZ68; by sequence model); gamt-a (Q7ZXG7; by sequence model)
- Xenopus tropicalis (Western clawed frog) (Silurana tropicalis): gamt (Q6PBF6; by sequence model)

Literature: PMID:12079381, PMID:8651275, PMID:15533043

Enzyme classification: EC 2.1.1.2, guanidinoacetate N-methyltransferase
Gene Ontology function: GO:0030731 guanidinoacetate N-methyltransferase activity
Cross-references: MetaCyc GUANIDINOACETATE-N-METHYLTRANSFERASE-RXN; Reactome R-HSA-71286.4; KEGG R01883
Rhea entry RHEA:10656.
